# Zolimidine (INN)
KEGG drug D07075

Properties:
  Formula: C14H12N2O2S
  Exact mass: 272.0619
  Mol weight: 272.32

Efficacy:
  Anti-ulcerative

Classification:
  Anatomical Therapeutic Chemical (ATC) classification > A ALIMENTARY TRACT AND METABOLISM > A02 DRUGS FOR ACID RELATED DISORDERS > A02B DRUGS FOR PEPTIC ULCER AND GASTRO-OESOPHAGEAL REFLUX DISEASE (GORD) > A02BX Other drugs for peptic ulcer and gastro-oesophageal reflux disease (GORD) > A02BX10 Zolimidine

Comment:
  ATC code: A02BX10

Cross-references:
  CAS: 1222-57-7
  PubChem: 51091417
  LigandBox: D07075
  NIKKAJI: J7.463B
